Triptolide promotes autophagy to inhibit mesangial cell proliferation in IgA nephropathy via the CARD9/p38 MAPK pathway
Triptolide promotes autophagy to inhibit mesangial cell proliferation in IgA nephropathy via the CARD9/p38 MAPK pathway. Lu Zhao, et al. Cell Prolif. 2022 Sep;55(9):e13278. PMC9436901, F8

Physiological functions of CARD9 signaling. DAMPs and PAMPs sensed by PRRs lead to CARD9 activation. Next, CARD9 recruits BCL10 and MALT1 to form the CBM complex for the activation of MAPK and NF‐κB. PRRs can also directly activate CARD9. Finally, the activation of MAPK and NF‐κB contributes to gene expression related to cell proliferation, autophagy, apoptosis, differentiation, and immune response. In this interaction network, the preferential binding of p‐p38 MAPK to p38IP isolated p38IP from ATG9, thereby indirectly impairing ATG9 transport and autophagosome formation. Besides, p‐p38 MAPK‐mediated ATG5 phosphorylation inhibits autophagosome‐lysosome fusion, leading to autophagy suppression.

Automatic matches of the figure's words to Homo sapiens gene names (unchecked): CARD9, BCL10, ATG5
